CHKA, choline kinase alpha (Homo sapiens)

Lipid-related gene in the LIPID MAPS Proteome Database (LMP001043). Gene ID 1119. UniProt P35790.

Synonyms: CHK; CK; CKI; EK
Alternate names: choline kinase alpha; CHETK-alpha; ethanolamine kinase
Map Location: 11q13.2
EC Number: 2.7.1.32
Summary: The major pathway for the biosynthesis of phosphatidylcholine occurs via the CDP-choline pathway. The protein encoded by this gene is the initial enzyme in the sequence and may play a regulatory role. The encoded protein also catalyzes the phosphorylation of ethanolamine. Two transcript variants encoding different isoforms have been found for this gene. [provided by RefSeq, Jul 2008]
Biophysicochemical Properties: Kinetic parameters: KM=0.2 mM for choline {ECO
Catalytic Activity: ATP + choline = ADP + phosphocholine.
Catalytic Activity: ATP + ethanolamine = ADP + O- phosphoethanolamine.
Function: Has a key role in phospholipid biosynthesis and may contribute to tumor cell growth. Catalyzes the first step in phosphatidylcholine biosynthesis. Contributes to phosphatidylethanolamine biosynthesis. Phosphorylates choline and ethanolamine. Has higher activity with choline.
Pathway: Phospholipid metabolism; phosphatidylcholine biosynthesis; phosphocholine from choline: step 1/1.
Pathway: Phospholipid metabolism; phosphatidylethanolamine biosynthesis; phosphatidylethanolamine from ethanolamine: step 1/3.
Similarity: Belongs to the choline/ethanolamine kinase family.
Subcellular Location: Cytoplasm.
Subunit: Heterodimer with CHKB (By similarity). Homodimer. {ECO
Reactome pathways: Synthesis of PC; Synthesis of PE
GO function: ATP binding (IEA); choline binding (IEA); choline kinase activity (IDA); cholinesterase activity (IEA); drug binding (IDA); ethanolamine kinase activity (IDA); signal transducer activity (TAS)
GO process: CDP-choline pathway (IDA); choline metabolic process (IEA); glycerophospholipid biosynthetic process (TAS); lipid metabolic process (TAS); lipid transport (TAS); phosphatidylcholine biosynthetic process (IDA); phosphatidylethanolamine biosynthetic process (IDA); phospholipid metabolic process (TAS); signal transduction (TAS); small molecule metabolic process (TAS)
GO component: cytosol (TAS)
Domains: Protein kinase-like domain